Neurodegeneration with brain iron accumulation
KEGG disease H00833
Category: Nervous system disease

Neurodegeneration with brain iron accumulation (NBIA) is a group of progressive extrapyramidal and cognitive disorders characterized by iron accumulation predominantly in the globus pallidus, as well as extensive axonal spheroids in various regions of the brain. The most frequent genetic form is the pantothenate kinase-2 associated neurodegeneration (PKAN) with a mutation in the pantothenate kinase 2 (PANK2) gene. Other forms are associated with a mutation in phospholipase A2 (PLA2G6), and FTL (neuroferritinopathy). A significant proportion of children with an NBIA phenotype have no genetic diagnosis and there are additional as yet undiscovered genes that account for a number of these cases.

Genes:
  (NBIA1) PANK2 (pantothenate kinase 2)
  (NBIA2A, NBIA2B) PLA2G6 (phospholipase A2 group VI)
  (NBIA3) FTL (ferritin light chain)
  (NBIA4) C19orf12 (chromosome 19 open reading frame 12)
  (NBIA5) WDR45 (WD repeat domain 45)
  (NBIA6) COASY (Coenzyme A synthase)
  (NBIA7) REPS1 (RALBP1 associated Eps domain containing 1)
  (NBIA8) CRAT (carnitine O-acetyltransferase)
  (NBIA9) FTH1 (ferritin heavy chain 1)

Pathways:
  Autophagy - animal (hsa04140)
  Pantothenate and CoA biosynthesis (hsa00770)
  Mineral absorption (hsa04978)
  Ferroptosis (hsa04216)

Networks:
  Ferroptosis (nt06525)
  Autophagy (nt06532)
  Efferocytosis (nt06535)

Subgroups:
  Pantothenate kinase-associated neurodegeneration
  Neuroferritinopathy
  Aceruloplasminemia
  Kufor-Rakeb syndrome

Classification:
  Human diseases in ICD-11 classification > 05 Endocrine, nutritional or metabolic diseases > Metabolic disorders > Disorders of metabolite absorption or transport > 5C64  Disorders of mineral absorption or transport
  Pathway-based classification of diseases > Cellular processes > nt06532  Autophagy
  Pathway-based classification of diseases > Cellular processes > nt06535  Efferocytosis
  Pathway-based classification of diseases > Cellular processes > nt06525  Ferroptosis

Cross-references:
  ICD-11: 5C64.10
  MeSH: D006211 D019150 C565699 C548080
  OMIM: 234200 256600 610217 606159 614298 300894 615643 617916 617917 620669

References:
  Friedman A et al. Ferritin as an important player in neurodegeneration. Parkinsonism Relat Disord 17:423-30 (2011) doi:10.1016/j.parkreldis.2011.03.016
  Kurian MA et al. Childhood disorders of neurodegeneration with brain iron accumulation (NBIA). Dev Med Child Neurol 53:394-404 (2011) doi:10.1111/j.1469-8749.2011.03955.x
  Kamate M et al. 'Eye-of-the-tiger' sign and classic pantothenate kinase associated neurodegeneration. Indian J Pediatr 78:121-2 (2011) doi:10.1007/s12098-010-0234-7
  Zhou B et al. A novel pantothenate kinase gene (PANK2) is defective in Hallervorden-Spatz syndrome. Nat Genet 28:345-9 (2001) PMID:11479594 [NBIA1]
  Morgan NV et al. PLA2G6, encoding a phospholipase A2, is mutated in neurodegenerative disorders with high brain iron. Nat Genet 38:752-4 (2006) PMID:16783378 [NBIA2A/NBIA2B]
  Vidal R et al. Intracellular ferritin accumulation in neural and extraneural tissue characterizes a neurodegenerative disease associated with a mutation in the ferritin light polypeptide gene. J Neuropathol Exp Neurol 63:363-80 (2004) PMID:15099026 [NBIA3]
  Hogarth P et al. New NBIA subtype: genetic, clinical, pathologic, and radiographic features of MPAN. Neurology 80:268-75 (2013) PMID:23269600 [NBIA4]
  Haack TB et al. Exome sequencing reveals de novo WDR45 mutations causing a phenotypically distinct, X-linked dominant form of NBIA. Am J Hum Genet 91:1144-9 (2012) PMID:23176820 [NBIA5]
  Dusi S et al. Exome sequence reveals mutations in CoA synthase as a cause of neurodegeneration with brain iron accumulation. Am J Hum Genet 94:11-22 (2014) PMID:24360804 [NBIA6]
  Drecourt A et al. Impaired Transferrin Receptor Palmitoylation and Recycling in Neurodegeneration with Brain Iron Accumulation. Am J Hum Genet 102:266-277 (2018) PMID:29395073 [NBIA7 NBIA8]
  Shieh JT et al. Heterozygous Nonsense Variants in the Ferritin Heavy Chain Gene FTH1 Cause a Neuroferritinopathy. HGG Adv 4:100236 (2023) PMID:37660254 [NBIA9]
